Organism: Homo sapiens
Source: CollecTRI2
Regulator class: DNA-binding transcription factor
Content: signed links from curated resources and from text mining of abstracts (ExTRI2); counts in brackets are statements of an increase or a decrease

Activated targets (150):
- ABCB1 (ATP binding cassette subfamily B member 1): ExTRI2 (4 up, 0 down); PMID 35059317, 33125122
- ABCC1 (ATP binding cassette subfamily C member 1 (ABCC1 blood group)): ExTRI2; PMID 28414325
- ABCG2 (ATP binding cassette subfamily G member 2 (JR blood group)): ExTRI2; PMID 28847472
- ACTA1 (actin alpha 1, skeletal muscle): ExTRI2 (2 up, 0 down); PMID 27486656
- ACTA2 (actin alpha 2, smooth muscle): ExTRI2 (2 up, 0 down); PMID 35692978
- ADD3 (adducin 3): TFactS; PMID 14691458
- ALPP (alkaline phosphatase, placental): ExTRI2; PMID 17442891
- ARHGEF16 (Rho guanine nucleotide exchange factor 16): ExTRI2 (2 up, 0 down); PMID 30305138
- ASCL1 (achaete-scute family bHLH transcription factor 1): ExTRI2, NTNU Curated, Pavlidis2021 (8 up, 0 down); PMID 21559470, 37983663
- ATOH1 (atonal bHLH transcription factor 1): ExTRI2; PMID 30554998
- BCL2 (BCL2 apoptosis regulator): ExTRI2, TRRUST, NTNU Curated, DoRothEA_A (18 up, 0 down); PMID 16880536, 21135115, 15520176, 32766732, 35418691, 18794086, 25535898, 21747117 and 6 more
- BGLAP (bone gamma-carboxyglutamate protein): ExTRI2, GEREDB, NTNU Curated (4 up, 0 down); PMID 17442891, 30790652
- BGN (biglycan): ExTRI2; PMID 35130618
- BHLHE41 (basic helix-loop-helix family member e41): ExTRI2, TRRUST, NTNU Curated (2 up, 0 down); PMID 24165159
- BMI1 (BMI1 proto-oncogene, polycomb ring finger): ExTRI2; PMID 18927476
- BMP1 (bone morphogenetic protein 1): ExTRI2, TFactS (2 up, 1 down); PMID 14691458, 32766732, 18319260
- BMP2 (bone morphogenetic protein 2): ExTRI2, SIGNOR, NTNU Curated (10 up, 0 down); PMID 16880529, 19103752
- BMP4 (bone morphogenetic protein 4): ExTRI2, GEREDB, NTNU Curated (4 up, 1 down); PMID 18710724, 20934421, 15793308
- BRD2 (bromodomain containing 2): TFactS; PMID 14691458
- CAMK1 (calcium/calmodulin dependent protein kinase I): TFactS; PMID 14691458
- CASP8 (caspase 8): ExTRI2; PMID 18264131
- CCL17 (C-C motif chemokine ligand 17): TFactS; PMID 14691458
- CCN2 (cellular communication network factor 2): ExTRI2 (5 up, 0 down); PMID 27486656, 29161312
- CCND1 (cyclin D1): ExTRI2, TFactS, GEREDB, DoRothEA_A (12 up, 0 down); PMID 14691458, 12533516, 28300597, 32766732, 35418691, 21695716, 18794086, 23667589 and 4 more
- CCND2 (cyclin D2): ExTRI2, GEREDB (2 up, 0 down); PMID 12533516, 23667589, 37868974
- CCNE1 (cyclin E1): ExTRI2; PMID 37417427
- CCNE2 (cyclin E2): ExTRI2 (2 up, 0 down); PMID 21695716, 37417427
- CD274 (CD274 molecule): ExTRI2; PMID 34126195, 33650666
- CD40LG (CD40 ligand): ExTRI2; PMID 28461568, 31116747
- CD44 (CD44 molecule (IN blood group)): ExTRI2; PMID 31351129, 28975979, 20691079
- CDC45 (cell division cycle 45): ExTRI2, TFactS (2 up, 0 down); PMID 14691458
- CDC7 (cell division cycle 7): TFactS; PMID 14691458
- CDH6 (cadherin 6): ExTRI2; PMID 37523816
- CDK1 (cyclin dependent kinase 1): ExTRI2, TFactS (2 up, 0 down); PMID 14691458
- CDK2 (cyclin dependent kinase 2): ExTRI2; PMID 32766732
- CDK6 (cyclin dependent kinase 6): ExTRI2 (3 up, 0 down); PMID 33251215, 29202464, 29880393
- CDKN2A (cyclin dependent kinase inhibitor 2A): ExTRI2; PMID 28645738
- CFLAR (CASP8 and FADD like apoptosis regulator): ExTRI2, TFactS (11 up, 0 down); PMID 18264131, 25535898, 21695716
- CKS1B (CDC28 protein kinase regulatory subunit 1B): TFactS; PMID 14691458
- CLIC4 (CLIC family member 4): ExTRI2; PMID 35159339
- CLK2 (CDC like kinase 2): TFactS; PMID 14691458
- CNTN2 (contactin 2): TFactS; PMID 14691458
- COL1A1 (collagen type I alpha 1 chain): ExTRI2; PMID 9771380
- COL5A2 (collagen type V alpha 2 chain): TFactS, DoRothEA_A (2 up, 0 down); PMID 14691458
- CRKL (CRK like proto-oncogene, adaptor protein): ExTRI2; PMID 34076957
- CTNNB1 (catenin beta 1): ExTRI2 (2 up, 0 down); PMID 33083751, 28300597, 31933884, 30793770
- CTSL (cathepsin L): TFactS; PMID 14691458
- CXCL14 (C-X-C motif chemokine ligand 14): ExTRI2 (2 up, 0 down); PMID 37688871
- CYP11A1 (cytochrome P450 family 11 subfamily A member 1): ExTRI2; PMID 25582983
- CYP19A1 (cytochrome P450 family 19 subfamily A member 1): ExTRI2; PMID 25582983
- DIO3 (iodothyronine deiodinase 3): TFactS; PMID 17720805
- DNM1L (dynamin 1L): ExTRI2; PMID 37523816
- E2F1 (E2F transcription factor 1): ExTRI2, TFactS (3 up, 0 down); PMID 14691458, 32766732, 26024388
- EDN1 (endothelin 1): TFactS; PMID 14691458
- ERVW-1 (endogenous retrovirus group W member 1, envelope): ExTRI2; PMID 26769961
- EZH2 (enhancer of zeste 2 polycomb repressive complex 2 subunit): ExTRI2; PMID 34644112
- FEN1 (flap structure-specific endonuclease 1): TFactS; PMID 14691458
- FGF13 (fibroblast growth factor 13): TFactS, DoRothEA_A (2 up, 0 down); PMID 14691458
- FGF19 (fibroblast growth factor 19): ExTRI2, TFactS, NTNU Curated, Pavlidis2021 (4 up, 0 down); PMID 18279667, 15614767
- FOXA2 (forkhead box A2): ExTRI2, TRRUST, DoRothEA_A (3 up, 0 down); PMID 19360354, 10433919, 31092427, 28370639, 9118802
- FOXE1 (forkhead box E1): ExTRI2, TRRUST, TFactS, GEREDB, NTNU Curated, DoRothEA_A (7 up, 0 down); PMID 19360354, 14691458, 15367491, 15140221, 15725922, 30793770
- FOXF1 (forkhead box F1): ExTRI2, TRRUST, SIGNOR, GEREDB (7 up, 0 down); PMID 23034409, 19360354, 19049965, 28286175
- FOXL1 (forkhead box L1): ExTRI2, TRRUST, GEREDB (3 up, 0 down); PMID 19360354, 19049965
- FOXM1 (forkhead box M1): ExTRI2; PMID 20712011
- FST (follistatin): ExTRI2, TRRUST, TFactS, NTNU Curated, DoRothEA_A (9 up, 0 down); PMID 18319260, 14691458, 15140221
- GLI1 (GLI family zinc finger 1): ExTRI2, TFactS, SIGNOR, NTNU Curated, Pavlidis2021, DoRothEA_A (25 up, 2 down); PMID 12165851, 9636069, 15175043, 16571352, 26010061, 20024066, 14723851, 32879407 and 18 more
- GLI4 (GLI family zinc finger 4): ExTRI2; PMID 33067422
- HDAC1 (histone deacetylase 1): ExTRI2; PMID 20081843
- HES1 (hes family bHLH transcription factor 1): ExTRI2, NTNU Curated (3 up, 0 down); PMID 19124651, 18927476
- HES5 (hes family bHLH transcription factor 5): ExTRI2 (2 up, 0 down); PMID 18927476
- HHIP (hedgehog interacting protein): ExTRI2, SIGNOR, GEREDB (4 up, 1 down); PMID 16571352, 19574535, 35048440
- HIP1 (huntingtin interacting protein 1): ExTRI2, Pavlidis2021; PMID 16571352, 21747117
- HK1 (hexokinase 1): ExTRI2, TFactS, GEREDB (2 up, 0 down); PMID 11091085
- HSD11B2 (hydroxysteroid 11-beta dehydrogenase 2): ExTRI2 (2 up, 0 down); PMID 27379371
- HSPA4 (heat shock protein family A (Hsp70) member 4): TFactS; PMID 14691458
- IBSP (integrin binding sialoprotein): ExTRI2; PMID 30790652
- IFITM5 (interferon induced transmembrane protein 5): ExTRI2, TRRUST, SIGNOR, NTNU Curated (5 up, 0 down); PMID 23530031
- IGF2 (insulin like growth factor 2): ExTRI2; PMID 33081566
- IL10 (interleukin 10): ExTRI2; PMID 30001532
- IL1B (interleukin 1 beta): ExTRI2 (2 up, 0 down); PMID 23110168
- IL1R2 (interleukin 1 receptor type 2): TFactS; PMID 14691458
- IL7 (interleukin 7): ExTRI2; PMID 32766732
- ILF3 (interleukin enhancer binding factor 3): TFactS; PMID 14691458
- INHBE (inhibin subunit beta E): ExTRI2 (2 up, 0 down); PMID 18319260
- ITGB1 (integrin subunit beta 1): TFactS; PMID 14691458
- KIF20A (kinesin family member 20A): ExTRI2 (2 up, 0 down); PMID 27036048
- KRT17 (keratin 17): ExTRI2, TFactS (2 up, 0 down); PMID 16055733, 17724334
- KRT6A (keratin 6A): ExTRI2; PMID 18688029
- LGR5 (leucine rich repeat containing G protein-coupled receptor 5): ExTRI2; PMID 33414520
- LINC01106 (long independently transcribed non-coding RNA 1106): ExTRI2 (2 up, 0 down); PMID 33067422
- LMCD1 (LIM and cysteine rich domains 1): ExTRI2; PMID 33313253
- MAD2L1 (mitotic arrest deficient 2 like 1): TFactS; PMID 14691458
- MEF2C (myocyte enhancer factor 2C): ExTRI2; PMID 27484899, 22199256
- MEOX1 (mesenchyme homeobox 1): ExTRI2, TFactS, GEREDB (3 up, 0 down); PMID 14691458, 15039437
- MMP2 (matrix metallopeptidase 2): ExTRI2, TFactS (2 up, 0 down); PMID 14691458, 25110171, 27748762
- MMP9 (matrix metallopeptidase 9): ExTRI2; PMID 25110171, 27748762
- MUC5AC (mucin 5AC, oligomeric mucus/gel-forming): ExTRI2, TRRUST, NTNU Curated (6 up, 0 down); PMID 20972463, 25166306
- MYC (MYC proto-oncogene, bHLH transcription factor): ExTRI2, TFactS (3 up, 1 down); PMID 14691458, 25807524, 37417427, 17440069, 26718029
- MYCN (MYCN proto-oncogene, bHLH transcription factor): ExTRI2; PMID 32766732
- MYF5 (myogenic factor 5): ExTRI2, NTNU Curated (7 up, 0 down); PMID 24036067, 21211521, 15604102
- MYOD1 (myogenic differentiation 1): ExTRI2 (2 up, 0 down); PMID 23266826, 11856745
- NANOG (Nanog homeobox): ExTRI2; PMID 28975979
- NEK2 (NIMA related kinase 2): ExTRI2, Pavlidis2021 (2 up, 0 down); PMID 28035348
- NEUROD1 (neuronal differentiation 1): ExTRI2 (2 up, 0 down); PMID 21559470
- NEUROG1 (neurogenin 1): ExTRI2 (2 up, 0 down); PMID 21559470
- NKX2-2 (NK2 homeobox 2): Pavlidis2021; PMID 17026983
- NKX2-5 (NK2 homeobox 5): ExTRI2; PMID 27484899
- NOTCH1 (notch receptor 1): ExTRI2; PMID 18927476
- OLIG2 (oligodendrocyte transcription factor 2): SIGNOR (2 up, 0 down)
- OSM (oncostatin M): ExTRI2; PMID 38151020
- PAX1 (paired box 1): ExTRI2; PMID 14602680
- PAX3 (paired box 3): ExTRI2, TFactS, GEREDB (3 up, 0 down); PMID 15039437
- PAX9 (paired box 9): ExTRI2; PMID 14602680
- PCNA (proliferating cell nuclear antigen): ExTRI2, TFactS, DoRothEA_A (3 up, 0 down); PMID 14691458, 19574535, 33728992
- PDGFRA (platelet derived growth factor receptor alpha): TRRUST; PMID 21135115
- PDGFRB (platelet derived growth factor receptor beta): ExTRI2 (3 up, 0 down); PMID 28975979, 31351129
- POU5F1 (POU class 5 homeobox 1): ExTRI2; PMID 28975979
- PPP1CB (protein phosphatase 1 catalytic subunit beta): TFactS; PMID 14691458
- PTCH1 (patched 1): ExTRI2, TFactS, SIGNOR, GEREDB, NTNU Curated, Pavlidis2021, DoRothEA_A (11 up, 0 down); PMID 14691458, 9636069, 15087129, 16571352, 19574535, 30683315, 20024066, 33629464 and 4 more
- PTCH2 (patched 2): ExTRI2 (2 up, 0 down); PMID 32766732, 19574535
- PTHLH (parathyroid hormone like hormone): ExTRI2, GEREDB, NTNU Curated (21 up, 4 down); PMID 16885353, 21868511, 19759178, 31494183, 27738315, 26160166, 21189326, 31894963 and 5 more
- RET (ret proto-oncogene): ExTRI2; PMID 9636069
- RPS3 (ribosomal protein S3): ExTRI2; PMID 25449781
- SERPINB2 (serpin family B member 2): TFactS; PMID 14691458
- SFRP1 (secreted frizzled related protein 1): ExTRI2, GEREDB; PMID 17035233
- SKP2 (S-phase kinase associated protein 2): ExTRI2; PMID 21506130
- SMO (smoothened, frizzled class receptor): ExTRI2 (2 up, 0 down); PMID 19574535, 19996169, 24962990
- SNAI1 (snail family transcriptional repressor 1): ExTRI2 (2 up, 0 down); PMID 35692978, 26718029
- SNAI2 (snail family transcriptional repressor 2): ExTRI2 (2 up, 0 down); PMID 35418691, 36866769
- SOX2 (SRY-box transcription factor 2): ExTRI2, GEREDB, NTNU Curated (3 up, 0 down); PMID 18927476, 36252002, 29697746, 24681955
- SOX9 (SRY-box transcription factor 9): ExTRI2; PMID 22488688
- SPART (spartin): TFactS; PMID 14691458
- SPP1 (secreted phosphoprotein 1): ExTRI2 (2 up, 0 down); PMID 31134896, 22488688
- TBX1 (T-box transcription factor 1): ExTRI2; PMID 11003839, 31963474
- TBX5 (T-box transcription factor 5): ExTRI2; PMID 27484899
- TEAD1 (TEA domain transcription factor 1): TFactS; PMID 14691458
- TERT (telomerase reverse transcriptase): NTNU Curated, Pavlidis2021 (3 up, 0 down); PMID 24086482
- TGFA (transforming growth factor alpha): ExTRI2, TFactS; PMID 14691458, 27633013
- TGFB1 (transforming growth factor beta 1): ExTRI2, NTNU Curated (5 up, 0 down); PMID 22859956, 36423790, 33728992
- TGFBI (transforming growth factor beta induced): TFactS; PMID 14691458
- TNC (tenascin C): TFactS; PMID 14691458
- TNF (tumor necrosis factor): ExTRI2; PMID 34589082
- TP53 (tumor protein p53): ExTRI2; PMID 28645738
- USP18 (ubiquitin specific peptidase 18): ExTRI2; PMID 33694203
- VEGFA (vascular endothelial growth factor A): ExTRI2 (3 up, 0 down); PMID 31518897, 33157157
- VIM (vimentin): ExTRI2 (2 up, 0 down); PMID 35692978, 33472614
- WNT2B (Wnt family member 2B): TRRUST, DoRothEA_A (2 up, 0 down); PMID 19360354
- WNT5A (Wnt family member 5A): ExTRI2; PMID 29396625
- XIAP (X-linked inhibitor of apoptosis): ExTRI2, Pavlidis2021; PMID 21483830
- ZEB1 (zinc finger E-box binding homeobox 1): ExTRI2, NTNU Curated (2 up, 0 down); PMID 23890107

Repressed targets (88):
- ABCA1 (ATP binding cassette subfamily A member 1): TFactS; PMID 14691458
- AKAP4 (A-kinase anchoring protein 4): TFactS; PMID 14691458
- ANO1 (anoctamin 1): ExTRI2 (0 up, 3 down); PMID 30802137, 32766732
- AQP1 (aquaporin 1 (Colton blood group)): ExTRI2; PMID 32766732
- AR (androgen receptor): ExTRI2 (1 up, 1 down); PMID 25132524, 21633508
- ARC (activity regulated cytoskeleton associated protein): ExTRI2; PMID 19479712
- ATP10B (ATPase phospholipid transporting 10B (putative)): TFactS; PMID 14691458
- ATP9A (ATPase phospholipid transporting 9A): TFactS; PMID 14691458
- BCL6 (BCL6 transcription repressor): TFactS; PMID 14691458
- BLVRA (biliverdin reductase A): TFactS; PMID 14691458
- BMP7 (bone morphogenetic protein 7): TFactS; PMID 14691458
- CCNG2 (cyclin G2): TFactS; PMID 14691458
- CDH1 (cadherin 1): ExTRI2, TRRUST, NTNU Curated (0 up, 10 down); PMID 23890107, 33472614, 25888497
- CDKN1A (cyclin dependent kinase inhibitor 1A): ExTRI2, TFactS (0 up, 3 down); PMID 14691458, 21506130, 21695716
- CEACAM6 (CEA cell adhesion molecule 6): TFactS; PMID 14691458
- CEACAM7 (CEA cell adhesion molecule 7): TFactS; PMID 14691458
- CLEC2B (C-type lectin domain family 2 member B): TFactS; PMID 14691458
- CLK1 (CDC like kinase 1): TFactS; PMID 14691458
- COL10A1 (collagen type X alpha 1 chain): GEREDB, NTNU Curated; PMID 17328886, 22072985
- CTR9 (CTR9 component of Paf1/RNA polymerase II complex): TFactS; PMID 14691458
- DCT (dopachrome tautomerase): ExTRI2 (0 up, 4 down); PMID 31208857
- DLX3 (distal-less homeobox 3): TFactS; PMID 14691458
- DLX5 (distal-less homeobox 5): TFactS; PMID 14691458
- DST (dystonin): TFactS; PMID 14691458
- EFEMP1 (EGF-like fibulin extracellular matrix protein 1): TFactS, DoRothEA_A (0 up, 2 down); PMID 14691458
- EFNA1 (ephrin A1): TFactS; PMID 14691458
- EGFR (epidermal growth factor receptor): TFactS; PMID 14691458
- EIF2AK3 (eukaryotic translation initiation factor 2 alpha kinase 3): ExTRI2; PMID 29581853
- FAS (Fas cell surface death receptor): TRRUST, DoRothEA_A (0 up, 2 down); PMID 21135115
- FASLG (Fas ligand): ExTRI2; PMID 30001532
- FGF10 (fibroblast growth factor 10): TFactS; PMID 15328011, 12384550
- FOXC1 (forkhead box C1): ExTRI2, GEREDB; PMID 19782461, 25808752
- FOXC2 (forkhead box C2): ExTRI2, TRRUST, GEREDB (1 up, 1 down); PMID 19360354, 19782461
- FZD6 (frizzled class receptor 6): TFactS; PMID 14691458
- GAST (gastrin): ExTRI2, NTNU Curated, Pavlidis2021 (0 up, 7 down); PMID 23110168, 33347972
- H2AC18 (H2A clustered histone 18): TFactS; PMID 14691458
- H2AX (H2A.X variant histone): TRRUST; PMID 21860067
- HLA-DRA (major histocompatibility complex, class II, DR alpha): TFactS; PMID 14691458
- HLA-E (major histocompatibility complex, class I, E): TFactS; PMID 14691458
- HPGD (15-hydroxyprostaglandin dehydrogenase): TFactS; PMID 14691458
- IFITM1 (interferon induced transmembrane protein 1): TFactS; PMID 14691458
- IFNG (interferon gamma): ExTRI2; PMID 30001532
- IFNGR1 (interferon gamma receptor 1): TFactS, DoRothEA_A (0 up, 2 down); PMID 14691458
- IGFBP3 (insulin like growth factor binding protein 3): TFactS; PMID 14691458
- IL13 (interleukin 13): TFactS; PMID 14691458
- IL6 (interleukin 6): ExTRI2, TFactS (1 up, 1 down); PMID 14691458, 21454528, 30001532
- IRF9 (interferon regulatory factor 9): TFactS; PMID 14691458
- ITGA6 (integrin subunit alpha 6): TFactS; PMID 14691458
- JAG1 (jagged canonical Notch ligand 1): TFactS; PMID 14691458
- JUNB (JunB proto-oncogene, AP-1 transcription factor subunit): TFactS; PMID 14691458
- KRT19 (keratin 19): ExTRI2; PMID 35692978
- LAMB3 (laminin subunit beta 3): TFactS; PMID 14691458
- LUM (lumican): TFactS, DoRothEA_A (0 up, 2 down); PMID 14691458
- MAP3K4 (mitogen-activated protein kinase kinase kinase 4): TFactS; PMID 14691458
- MAPK6 (mitogen-activated protein kinase 6): TFactS; PMID 14691458
- MAZ (MYC associated zinc finger protein): TFactS; PMID 14691458
- MITF (melanocyte inducing transcription factor): ExTRI2, NTNU Curated (0 up, 3 down); PMID 22496449
- MLH1 (mutL homolog 1): NTNU Curated (0 up, 2 down); PMID 24165159
- MMP10 (matrix metallopeptidase 10): TFactS; PMID 14691458
- MMP13 (matrix metallopeptidase 13): TFactS; PMID 14691458
- MSX2 (msh homeobox 2): TFactS; PMID 14691458
- NEDD4L (NEDD4 like E3 ubiquitin protein ligase): ExTRI2 (0 up, 2 down); PMID 36889770
- NPY2R (neuropeptide Y receptor Y2): TFactS; PMID 14691458
- NTN1 (netrin 1): ExTRI2; PMID 10409510
- PI3 (peptidase inhibitor 3): TFactS; PMID 14691458
- PPARG (peroxisome proliferator activated receptor gamma): ExTRI2; PMID 21151991
- PRKACA (protein kinase cAMP-activated catalytic subunit alpha): TFactS; PMID 14691458
- PTEN (phosphatase and tensin homolog): TFactS; PMID 14691458
- RAPGEFL1 (Rap guanine nucleotide exchange factor like 1): TFactS; PMID 14691458
- RHOH (ras homolog family member H): TFactS; PMID 14691458
- RNASE3 (ribonuclease A family member 3): TFactS; PMID 14691458
- RORC (RAR related orphan receptor C): TFactS; PMID 14691458
- RUNX2 (RUNX family transcription factor 2): ExTRI2, GEREDB (3 up, 1 down); PMID 17442891, 21151991, 37451818
- SHH (sonic hedgehog signaling molecule): ExTRI2 (1 up, 1 down); PMID 19574535, 33070227, 24962990
- SOCS1 (suppressor of cytokine signaling 1): ExTRI2, TRRUST, NTNU Curated (3 up, 1 down); PMID 24058673, 32766732
- SOX17 (SRY-box transcription factor 17): ExTRI2; PMID 35047127
- SPRR2A (small proline rich protein 2A): TFactS; PMID 14691458
- STAT3 (signal transducer and activator of transcription 3): ExTRI2 (1 up, 1 down); PMID 32493490
- SYTL2 (synaptotagmin like 2): TFactS; PMID 14691458
- TIMP3 (TIMP metallopeptidase inhibitor 3): TFactS; PMID 14691458
- TNFRSF10B (TNF receptor superfamily member 10b): ExTRI2, TRRUST (1 up, 1 down); PMID 21135115
- TOB1 (transducer of ERBB2, 1): TFactS; PMID 14691458
- UGCG (UDP-glucose ceramide glucosyltransferase): TFactS, DoRothEA_A (0 up, 2 down); PMID 14691458
- UGT1A1 (UDP glucuronosyltransferase family 1 member A1): TFactS; PMID 14691458
- VAV3 (vav guanine nucleotide exchange factor 3): TFactS; PMID 14691458
- VDR (vitamin D receptor): TFactS; PMID 14691458
- VIPR1 (vasoactive intestinal peptide receptor 1): TFactS; PMID 14691458
- ZFC3H1 (zinc finger C3H1-type containing): TFactS; PMID 14691458

Targets with no sign in the literature, given a positive sign by the database's default rules (28):
- ATP4A (ATPase H+/K+ transporting subunit alpha): TFactS; PMID 15691835
- BCL2L1 (BCL2 like 1): ExTRI2; PMID 18794086
- BOK (BCL2 family apoptosis regulator BOK): ExTRI2; PMID 22281533
- CD24 (CD24 molecule): ExTRI2; PMID 20691079
- CD40 (CD40 molecule): ExTRI2; PMID 28461568
- CLU (clusterin): ExTRI2; PMID 18794086
- DCTN6 (dynactin subunit 6): ExTRI2; PMID 18794086, 17440069
- DVL2 (dishevelled segment polarity protein 2): ExTRI2; PMID 31963474
- FGF8 (fibroblast growth factor 8): ExTRI2, GEREDB; PMID 20934421
- FOXA1 (forkhead box A1): ExTRI2; PMID 22281533
- FOXD1 (forkhead box D1): ExTRI2; PMID 28286175
- FOXD2 (forkhead box D2): ExTRI2; PMID 28286175
- FOXF2 (forkhead box F2): ExTRI2; PMID 28286175
- FRZB (frizzled related protein): GEREDB; PMID 17035233
- IL6R (interleukin 6 receptor): ExTRI2; PMID 26238488
- INSM1 (INSM transcriptional repressor 1): ExTRI2; PMID 31442438
- JUN (Jun proto-oncogene, AP-1 transcription factor subunit): TRRUST; PMID 19219074
- KHDRBS1 (KH RNA binding domain containing, signal transduction associated 1): ExTRI2; PMID 31436046
- MMP7 (matrix metallopeptidase 7): ExTRI2; PMID 30854105
- NHLH1 (nescient helix-loop-helix 1): ExTRI2; PMID 31442438
- NR2F1 (nuclear receptor subfamily 2 group F member 1): ExTRI2, TFactS; PMID 14691458, 31530388
- PDGFA (platelet derived growth factor subunit A): ExTRI2; PMID 33157157
- SOX18 (SRY-box transcription factor 18): ExTRI2; PMID 26588701
- SOX8 (SRY-box transcription factor 8): ExTRI2, NTNU Curated; PMID 22281533
- SREBF1 (sterol regulatory element binding transcription factor 1): ExTRI2; PMID 26010061
- TJP1 (tight junction protein 1): ExTRI2; PMID 33430164
- TP63 (tumor protein p63): ExTRI2; PMID 27760825
- WNT7A (Wnt family member 7A): ExTRI2; PMID 22281533

Regulator: GLI2 (GLI family zinc finger 2)
